iSBO_1134: Lysine Metabolism
Organism: Shigella boydii Sb227
2 reactions and 2 genes.

1. Piperideine dehydrogenase (PPRDNDH), EC 1.5.1
   2 H2O + NAD+ + Piperideine -> 5-Aminopentanoate + H+ + NADH  (cytosol)
   Genes: yhaE [SBO_2990]

2. Glutaryl-CoA synthetase (GLCOAS), EC 6.2.1.6
   ATP + CoA + Glutarate -> ADP + Glutaryl-CoA mitochondria + Phosphate  (cytosol)
   Genes: sucD [SBO_0587]